CTP biosynthesis via de novo pathway in Granulibacter bethesdensis (strain ATCC BAA-1260 / CGDNIH1)

Class: Pyrimidine metabolism

Sub-pathway: UDP from UMP (UMPK route)
Step 1 of 1: Uridylate kinase, gene pyrH (GbCGDNIH1_0934), UniProt Q0BTM0, EC 2.7.4.22
  UMP + ATP = UDP + ADP [RHEA:24400]
  Regulation: Inhibited by UTP.
  Location: Cytoplasm
  Evidence for the pathway: by sequence model

Sub-pathway: CTP from UDP
Step 2 of 2: CTP synthase, gene pyrG (GbCGDNIH1_0828), UniProt Q0BTX6, EC 6.3.4.2
  UTP + L-glutamine + ATP + H2O = CTP + L-glutamate + ADP + phosphate + 2 H(+) [RHEA:26426]
  L-glutamine + H2O = L-glutamate + NH4(+) [RHEA:15889]
  UTP + NH4(+) + ATP = CTP + ADP + phosphate + 2 H(+) [RHEA:16597]
  Regulation: Allosterically activated by GTP, when glutamine is the substrate; GTP has no effect on the reaction when ammonia is the substrate. The allosteric effector GTP functions by stabilizing the protein conformation that binds the tetrahedral intermediate(s) formed during glutamine hydrolysis. Inhibited by the product CTP, via allosteric rather than competitive inhibition.
  Evidence for the pathway: by sequence model
